Pathway: CDP-diacylglycerol biosynthesis
Organism: Vibrio cholerae serotype O1 (strain ATCC 39541 / Classical Ogawa 395 / O395)

Class: Phospholipid metabolism

Sub-pathway: CDP-diacylglycerol from sn-glycerol 3-phosphate
Step 1 of 3: Glycerol-3-phosphate acyltransferase, gene plsB (VC0395_A2422), UniProt A5F4F5, EC 2.3.1.15
  sn-glycerol 3-phosphate + an acyl-CoA = a 1-acyl-sn-glycero-3-phosphate + CoA [RHEA:15325]
  Location: Cell inner membrane; Peripheral membrane protein; Cytoplasmic side
  Evidence for the pathway: by sequence model
